Organism: Rhizobium rhizogenes (strain K84 / ATCC BAA-868) (Agrobacterium radiobacter)

Sub-pathway: L-glutamate 5-semialdehyde from L-glutamate
Step 1 of 2: Glutamate 5-kinase, gene proB (Arad_4877), UniProt B9JER2, EC 2.7.2.11
  L-glutamate + ATP = L-glutamyl 5-phosphate + ADP [RHEA:14877]
  Location: Cytoplasm
  Evidence for the pathway: by sequence model
Step 2 of 2: Gamma-glutamyl phosphate reductase, gene proA (Arad_4878), UniProt B9JER3, EC 1.2.1.41
  L-glutamate 5-semialdehyde + phosphate + NADP(+) = L-glutamyl 5-phosphate + NADPH + H(+) [RHEA:19541]
  Location: Cytoplasm
  Evidence for the pathway: by sequence model

Pathway: L-proline biosynthesis (amino-acid biosynthesis) in Rhizobium rhizogenes (strain K84 / ATCC BAA-868) (Agrobacterium radiobacter).
